Molecular H
Cortactin: A Major Cellular Target of the Gastric Carcinogen Helicobacter pylori. Irshad Sharafutdinov, et al. Cancers (Basel). 2020 Jan;12(1):159. PMC7017262, F2

Schematic overview of molecular H. pylori signaling pathways that involve cortactin during infection of gastric epithelial cells. (A) The H. pylori T4SS pilus protein CagL activates c-Src tyrosine kinase through α5β1-integrin interaction []. Activated c-Src phosphorylates injected CagA, which in turn leads to the activation of Csk, a c-Src inhibitor [,]. Csk in complex with pragmin, a protein which potentiates kinase activity of Csk, inactivate c-Src that further results in tyrosine dephosphorylation of cortactin at Y-421 and Y-486 []. (B) The H. pylori protein CagA after injection into a host cell by the T4SS machinery activates tyrosine kinase c-Abl, which phosphorylates cortactin at Y-466 [,]. The downstream signaling leads to the recruitment of the Rho-family guanine nucleotide exchange factor Vav2 by phosphorylated cortactin, finally resulting in Rac1-mediated cell movement []. (C) Alternatively, CagA-activated Rac1 can lead to the activation of the serine-threonine kinase PAK, which phosphorylates cortactin at S-113 []. This leads to the dissociation of cortactin from the complex with F-actin and N-WASP. (D) During H. pylori infection, CagL dissociates ADAM17 from the α5β1-integrin []. Released ADAM17 increases the production of heparin-binding epidermal growth factor (HB-EGF), activating EGF receptor. Alternatively, H. pylori can activate hepatocyte growth factor receptor (HGFR) c-Met by a yet unknown factor, enhanced by interaction of CagA and signal transducing protein PLCγ []. The downstream signaling from either EGF or HGF receptors activates the Ras/ERK pathway, which leads to serine phosphorylation of cortactin at S-405 and S-418 []. Serine phosphorylated cortactin activates FAK, that results in increased cell adhesion []. In contrast, CagA-activated SHP2 phosphatase can downregulate activity of FAK due to SHP2-mediated dephosphorylation of FAK []. (E) Finally, high protein levels of cortactin were described to contribute to the apoptotic function of VacA in gastric epithelial cells in a yet unknown fashion []. Downstream signaling upregulates the pro-apoptotic protein Bax and downregulates the anti-apoptotic protein Bcl-2, which results in apoptosis of target cells.

Possible Homo sapiens genes, matched automatically to the figure's text: RAC1, CSK, VAV2, HBEGF, ADAM17, EGFR, RND2, ERBB3, RHO
